EC 2.1.1.72: site-specific DNA-methyltransferase (adenine-specific) (BRENDA) (part 6 of 7)
Reaction: S-adenosyl-L-methionine + DNA adenine = S-adenosyl-L-homocysteine + DNA 6-methylaminopurine

Protein in Enterococcus faecalis: vanB (Q9L8Y0) [Radlinska 2005]
Cloning in Enterococcus faecalis: from transposon Tn1549, into plasmid pEfaORF18Ks, expressed in Escherichia coli GM2163 cells [Radlinska 2005]
Application in Enterococcus faecalis: medicine (confers antibiotic resistance in clinical isolates, important determinant of bacterial virulence, may be transmitted by horizontal gene transfer, potential drug target) [Radlinska 2005]
Names used in Enterococcus faecalis: DNA:m6A MTase [Radlinska 2005]; M.EfaBMDam [Radlinska 2005]; m6A methyltransferase [Radlinska 2005]; N6-adenine methyltransferase [Radlinska 2005]

Protein in Yersinia pseudotuberculosis: studied in [Low 2008, Kubicek-Sutherland 2014]
Natural substrates and products in Yersinia pseudotuberculosis: S-adenosyl-L-methionine + DNA adenine -> S-adenosyl-L-homocysteine + DNA 6-methyladenine (the target sequence is 5'GATC3') [Low 2008]; S-adenosyl-L-methionine + DNA adenine -> S-adenosyl-L-homocysteine + DNA 6-methylaminopurine [Kubicek-Sutherland 2014]
Function in Yersinia pseudotuberculosis: physiological function (the enzyme is essential for cell viability and confers potent cross-protective efficacy as well as decreased virulence and spontaneous mutation frequency) [Kubicek-Sutherland 2014]
Names used in Yersinia pseudotuberculosis: Dam [Low 2008, Kubicek-Sutherland 2014]; Dam methylase [Low 2008]; DNA adenine methyltransferase [Low 2008, Kubicek-Sutherland 2014]

Protein in Synechococcus sp. PCC 7002: studied in [Morgan 2009]
Natural substrates and products in Synechococcus sp. PCC 7002: the enzyme does not produce any detectable N4-cytosine methylation [Morgan 2009]; S-adenosyl-L-methionine + DNA adenine -> S-adenosyl-L-homocysteine + DNA 6-methyladenine [Morgan 2009]
Cloning in Synechococcus sp. PCC 7002: expressed in Escherichia coli [Morgan 2009]
Names used in Synechococcus sp. PCC 7002: AquII (a type II restriction endonuclease that combines endonuclease and methyltransferase activities) [Morgan 2009]; AquIII (a type II restriction endonuclease that combines endonuclease and methyltransferase activities) [Morgan 2009]; AquIV (a type II restriction endonuclease that combines endonuclease and methyltransferase activities) [Morgan 2009]

Protein in Citrobacter sp.: Q32WH2 [Mruk 2007]
Cloning in Citrobacter sp.: genomic library construction, DNA and amino acid sequence determination and computational analysis, genetic organization, expression in Escherichia coli [Mruk 2007]
Names used in Citrobacter sp.: M.Csp231I [Mruk 2007]; the enzyme belongs to the m6N-adenine beta-class MTases [Mruk 2007]; MTase [Mruk 2007]; specific methyltransferase [Mruk 2007]

Protein in Synechocystis sp.: strain PCC 6803 [Ahlert 2009]
Natural substrates and products in Synechocystis sp.: plastid transcription is largely insensitive to adenine methylation of the plastid DNA [Ahlert 2009]; S-adenosyl-L-methionine + DNA adenine -> S-adenosyl-L-homocysteine + DNA 6-methyladenine (recognition sequence GATC) [Ahlert 2009]
Cloning in Synechocystis sp.: expressed in Nicotiana tabacum [Ahlert 2009]
Names used in Synechocystis sp.: adenine methyltransferase [Ahlert 2009]; Dam [Ahlert 2009]

Protein in Deinococcus radiodurans: C0LTP9 [Morgan 2009]
Natural substrates and products in Deinococcus radiodurans: the enzyme does not produce any detectable N4-cytosine methylation [Morgan 2009]; S-adenosyl-L-methionine + DNA adenine -> S-adenosyl-L-homocysteine + DNA 6-methyladenine [Morgan 2009]
Cloning in Deinococcus radiodurans: expressed in Escherichia coli [Morgan 2009]
Names used in Deinococcus radiodurans: DraRI (a type II restriction endonuclease that combines endonuclease and methyltransferase activities) [Morgan 2009]; DrdIV (a type II restriction endonuclease that combines endonuclease and methyltransferase activities) [Morgan 2009]

Protein in Edwardsiella tarda: D5FM16 [Sun 2010]
Natural substrates and products in Edwardsiella tarda: S-adenosyl-L-methionine + DNA adenine -> S-adenosyl-L-homocysteine + DNA 6-methyladenine (Dam catalyzes the methylation of N-6 of the adenine residue in GATC sequences) [Sun 2010]
Function in Edwardsiella tarda: physiological function (Dam is a virulence determinant and plays a role in the pathogenesis of Edwardiella tarda strain TXD1, temporal expression of dam is essential for optimal bacterial infection) [Sun 2010]
Cloning in Edwardsiella tarda: expressed in dam-deficient Escherichia coli strain ER2925 [Sun 2010]
Names used in Edwardsiella tarda: Dam [Sun 2010]; DNA adenine methyltransferase [Sun 2010]

Protein in Photorhabdus luminescens: studied in [Payelleville 2017]
Natural substrates and products in Photorhabdus luminescens: S-adenosyl-L-methionine + DNA adenine -> S-adenosyl-L-homocysteine + DNA 6-methyladenine [Payelleville 2017]
Function in Photorhabdus luminescens: physiological function (the enzyme plays a major role during Photorhabdus luminescens insect infection. Enzyme overexpression increases the biofilm formation ability) [Payelleville 2017]
Names used in Photorhabdus luminescens: Dam [Payelleville 2017]; DNA adenine methyltransferase [Payelleville 2017]; N6-adenine methyltransferase [Payelleville 2017]

Protein in Escherichia coli E1585-68: studied in [Wons 2018]
Natural substrates and products in Escherichia coli E1585-68: S-adenosyl-L-methionine + DNA adenine -> S-adenosyl-L-homocysteine + DNA 6-methyladenine (the enzyme recognizes the palindromic specific sequence 5'-AAGCTT-3' and catalyzes formation of N6-methyladenine at the first A-residue. The enzyme prefers DNA containing a hemimethylated target site) [Wons 2018]
Substrates and products in Escherichia coli E1585-68: the DNA substrate preference for M.EcoVIII is: hemimethylated AAGCTT > AAGCTT > GAGCTT >/= CAGCTT > AATCTT > ATGCTT > ACGCTT > TAGCTT > AACCTT = single stranded AAGCTT > AGGCTT = AAACTT [Wons 2018]; the enzyme is not able to methylate nucleotide sequence containing two mismatches (5'-CAGCTG-3') [Wons 2018]; S-adenosyl-L-methionine + double stranded DNA adenine -> S-adenosyl-L-homocysteine + double stranded DNA 6-methyladenine [Wons 2018]; S-adenosyl-L-methionine + single stranded DNA adenine -> S-adenosyl-L-homocysteine + single stranded DNA 6-methyladenine (the level of single stranded DNA methylation is 7fold lower than double stranded DNA. However, upon star activity conditions (30% DMSO), the efficiency of single stranded DNA modification is raised by up to 50% of the relative activity) [Wons 2018]

Protein in Lactococcus cremoris: studied in [Wons 2018]
Natural substrates and products in Lactococcus cremoris: S-adenosyl-L-methionine + DNA adenine -> S-adenosyl-L-homocysteine + DNA 6-methyladenine (the enzyme recognizes the palindromic specific sequence 5'-AAGCTT-3' and catalyzes formation of N6-methyladenine at the first A-residue. The enzyme prefers DNA containing a hemimethylated target site) [Wons 2018]
Substrates and products in Lactococcus cremoris: the enzyme is not able to methylate nucleotide sequence containing two mismatches (5'-CAGCTG-3') and single stranded DNA adenine [Wons 2018]; S-adenosyl-L-methionine + double stranded DNA adenine -> S-adenosyl-L-homocysteine + double stranded DNA 6-methyladenine [Wons 2018]
Names used in Lactococcus cremoris: isospecific adenine DNA methyltransferase [Wons 2018]; M.LlaCI [Wons 2018]

Protein in Vibrio sp.: studied in [Degtyarev 1995, Degtyarev 1993]
Substrates and products in Vibrio sp.: S-adenosyl-L-methionine + DNA adenine -> S-adenosyl-L-homocysteine + DNA 6-methylaminopurine (the enzyme modifies the third adenine within the recognition sequence 5-ATTAAT-3') [Degtyarev 1995]; S-adenosyl-L-methionine + DNA adenine -> S-adenosyl-L-homocysteine + DNA 6-methylaminopurine [Degtyarev 1993]
Molecular weight in Vibrio sp.: sequence analysis of the gene for N6-methyladenosine DNA methylase [Degtyarev 1993]
Names used in Vibrio sp.: VspI methyltransferase [Degtyarev 1995]

Protein in Plasmodium falciparum: studied in [Hattman 2005]
Cloning in Plasmodium falciparum: putative Pfa MTase gene, subcloned into different expression vectors under regulatable promoters, these constructs separately transferred into Escherichia coli and yeast cells [Hattman 2005]
Application in Plasmodium falciparum: DNA-[adenine] MTase like gene is a pseudogene, no evidence of DNA-[adenine] methylation, DNA methylation may occur in a cell-cycle regulated manner, or as a developmental stage-specific event that does not include the red cell stage [Hattman 2005]
Names used in Plasmodium falciparum: DNA-[adenine] methyltransferase [Hattman 2005]; DNA-[adenine] MTase [Hattman 2005]

Protein in Saccharomyces cerevisiae: studied in [Hattman 2005]
Variants in Saccharomyces cerevisiae: deletion of the ORF does not affect cell viability [Hattman 2005]
Application in Saccharomyces cerevisiae: contains complete DNA-[adenine] MTase-like ORF but the DNA-[adenine] MTase like gene is a pseudogene, no evidence of DNA-[adenine] methylation [Hattman 2005]
Names used in Saccharomyces cerevisiae: DNA-[adenine] methyltransferase [Hattman 2005]; DNA-[adenine] MTase [Hattman 2005]

Protein in Brucella abortus: studied in [Marinus 2009]
Natural substrates and products in Brucella abortus: S-adenosyl-L-methionine + DNA adenine -> S-adenosyl-L-homocysteine + DNA 6-methyladenine (the DNA target sequence is GANTC) [Marinus 2009]
Function in Brucella abortus: physiological function (DNA adenine methylation is involved in Aeromonas hydrophila pathogenesis) [Marinus 2009]
Names used in Brucella abortus: CcrM methylase [Marinus 2009]; DNA adenine methyltransferase [Marinus 2009]

Protein in Campylobacter jejuni: studied in [Marinus 2009]
Natural substrates and products in Campylobacter jejuni: S-adenosyl-L-methionine + DNA adenine -> S-adenosyl-L-homocysteine + DNA 6-methyladenine (the DNA target sequence is GATC, the natural substrate for the enzyme is hemimethylated DNA, where one strand is methylated and the other is not) [Marinus 2009]
Function in Campylobacter jejuni: malfunction (knockout of a putative DNA methyltransferase gene in Campylobacter jejuni causes reduced motility, aberrant flagellar appearance, and hyperadherence to epithelial cells, accompanied by reduced invasion) [Marinus 2009]
Names used in Campylobacter jejuni: Dam methylase [Marinus 2009]; DNA adenine methyltransferase [Marinus 2009]

Protein in Pasteurella multocida: studied in [Marinus 2009]
Natural substrates and products in Pasteurella multocida: S-adenosyl-L-methionine + DNA adenine -> S-adenosyl-L-homocysteine + DNA 6-methyladenine (the DNA target sequence is GATC, the natural substrate for the enzyme is hemimethylated DNA, where one strand is methylated and the other is not) [Marinus 2009]
Function in Pasteurella multocida: physiological function (Dam methylation may control the expression of virulence genes) [Marinus 2009]
Names used in Pasteurella multocida: Dam methylase [Marinus 2009]; DNA adenine methyltransferase [Marinus 2009]

Protein in Bacillus sp. (in: Bacteria): studied in [Morgan 2009]
Natural substrates and products in Bacillus sp. (in: Bacteria): the enzyme does not produce any detectable N4-cytosine methylation [Morgan 2009]; S-adenosyl-L-methionine + DNA adenine -> S-adenosyl-L-homocysteine + DNA 6-methyladenine [Morgan 2009]
Cloning in Bacillus sp. (in: Bacteria): expressed in Escherichia coli [Morgan 2009]
Names used in Bacillus sp. (in: Bacteria): BsbI (a type II restriction endonuclease that combines endonuclease and methyltransferase activities) [Morgan 2009]

Protein in Corynebacterium diphtheriae: DIP1756 (Q6NFX9) [Morgan 2009]
Natural substrates and products in Corynebacterium diphtheriae: the enzyme does not produce any detectable N4-cytosine methylation [Morgan 2009]; S-adenosyl-L-methionine + DNA adenine -> S-adenosyl-L-homocysteine + DNA 6-methyladenine [Morgan 2009]
Cloning in Corynebacterium diphtheriae: expressed in Escherichia coli [Morgan 2009]
Names used in Corynebacterium diphtheriae: CdpI (a type II restriction endonuclease that combines endonuclease and methyltransferase activities) [Morgan 2009]

Protein in Corynebacterium striatum: studied in [Morgan 2009]
Natural substrates and products in Corynebacterium striatum: the enzyme does not produce any detectable N4-cytosine methylation [Morgan 2009]; S-adenosyl-L-methionine + DNA adenine -> S-adenosyl-L-homocysteine + DNA 6-methyladenine [Morgan 2009]
Cloning in Corynebacterium striatum: expressed in Escherichia coli [Morgan 2009]
Names used in Corynebacterium striatum: CstMI (a type II restriction endonuclease that combines endonuclease and methyltransferase activities) [Morgan 2009]

Protein in Marinobacter nauticus: Maqu_4156 (A1U7P0) [Morgan 2009]
Natural substrates and products in Marinobacter nauticus: the enzyme does not produce any detectable N4-cytosine methylation [Morgan 2009]; S-adenosyl-L-methionine + DNA adenine -> S-adenosyl-L-homocysteine + DNA 6-methyladenine [Morgan 2009]
Cloning in Marinobacter nauticus: expressed in Escherichia coli [Morgan 2009]
Names used in Marinobacter nauticus: MaqI (a type II restriction endonuclease that combines endonuclease and methyltransferase activities) [Morgan 2009]

Protein in Neisseria lactamica: studied in [Morgan 2009]
Natural substrates and products in Neisseria lactamica: the enzyme does not produce any detectable N4-cytosine methylation [Morgan 2009]; S-adenosyl-L-methionine + DNA adenine -> S-adenosyl-L-homocysteine + DNA 6-methyladenine [Morgan 2009]
Cloning in Neisseria lactamica: expressed in Escherichia coli [Morgan 2009]
Names used in Neisseria lactamica: NlaCI (a type II restriction endonuclease that combines endonuclease and methyltransferase activities) [Morgan 2009]

Protein in Nitrobacter hamburgensis: Nham_3845 (Q1QGU9) [Morgan 2009]
Natural substrates and products in Nitrobacter hamburgensis: the enzyme does not produce any detectable N4-cytosine methylation [Morgan 2009]; S-adenosyl-L-methionine + DNA adenine -> S-adenosyl-L-homocysteine + DNA 6-methyladenine [Morgan 2009]
Cloning in Nitrobacter hamburgensis: expressed in Escherichia coli [Morgan 2009]
Names used in Nitrobacter hamburgensis: NhaXI (a type II restriction endonuclease that combines endonuclease and methyltransferase activities) [Morgan 2009]

Protein in Parvibaculum lavamentivorans: Plav_2607 (A7HWD2) [Morgan 2009]
Natural substrates and products in Parvibaculum lavamentivorans: the enzyme does not produce any detectable N4-cytosine methylation [Morgan 2009]; S-adenosyl-L-methionine + DNA adenine -> S-adenosyl-L-homocysteine + DNA 6-methyladenine [Morgan 2009]
Cloning in Parvibaculum lavamentivorans: expressed in Escherichia coli [Morgan 2009]
Names used in Parvibaculum lavamentivorans: PlaDI (a type II restriction endonuclease that combines endonuclease and methyltransferase activities) [Morgan 2009]

Protein in Pseudomonas sp.: C0LTP8 [Morgan 2009]
Natural substrates and products in Pseudomonas sp.: the enzyme does not produce any detectable N4-cytosine methylation [Morgan 2009]; S-adenosyl-L-methionine + DNA adenine -> S-adenosyl-L-homocysteine + DNA 6-methyladenine [Morgan 2009]
Cloning in Pseudomonas sp.: expressed in Escherichia coli [Morgan 2009]
Names used in Pseudomonas sp.: PspOMII (a type II restriction endonuclease that combines endonuclease and methyltransferase activities) [Morgan 2009]

Protein in Psychrobacter sp.: A5WI42 [Morgan 2009]
Natural substrates and products in Psychrobacter sp.: the enzyme does not produce any detectable N4-cytosine methylation [Morgan 2009]; S-adenosyl-L-methionine + DNA adenine -> S-adenosyl-L-homocysteine + DNA 6-methyladenine [Morgan 2009]
Cloning in Psychrobacter sp.: expressed in Escherichia coli [Morgan 2009]
Names used in Psychrobacter sp.: PspPRI (a type II restriction endonuclease that combines endonuclease and methyltransferase activities) [Morgan 2009]

Protein in Rhodopseudomonas palustris: Q134M6 [Morgan 2009]
Natural substrates and products in Rhodopseudomonas palustris: the enzyme does not produce any detectable N4-cytosine methylation [Morgan 2009]; S-adenosyl-L-methionine + DNA adenine -> S-adenosyl-L-homocysteine + DNA 6-methyladenine [Morgan 2009]
Cloning in Rhodopseudomonas palustris: expressed in Escherichia coli [Morgan 2009]
Names used in Rhodopseudomonas palustris: RpaB5I (a type II restriction endonuclease that combines endonuclease and methyltransferase activities) [Morgan 2009]

Protein in Rhodospirillum centenum: RC1_3165 (B6IW55) [Morgan 2009]
Natural substrates and products in Rhodospirillum centenum: the enzyme does not produce any detectable N4-cytosine methylation [Morgan 2009]; S-adenosyl-L-methionine + DNA adenine -> S-adenosyl-L-homocysteine + DNA 6-methyladenine [Morgan 2009]
Cloning in Rhodospirillum centenum: expressed in Escherichia coli [Morgan 2009]
Names used in Rhodospirillum centenum: RceI (a type II restriction endonuclease that combines endonuclease and methyltransferase activities) [Morgan 2009]

Protein in Ruegeria pomeroyi: SPO1926 (Q5LS45) [Morgan 2009]
Natural substrates and products in Ruegeria pomeroyi: the enzyme does not produce any detectable N4-cytosine methylation [Morgan 2009]; S-adenosyl-L-methionine + DNA adenine -> S-adenosyl-L-homocysteine + DNA 6-methyladenine [Morgan 2009]
Cloning in Ruegeria pomeroyi: expressed in Escherichia coli [Morgan 2009]
Names used in Ruegeria pomeroyi: SpoDI (a type II restriction endonuclease that combines endonuclease and methyltransferase activities) [Morgan 2009]

Protein in Sulfurimonas denitrificans: Suden_0478 (Q30TC2) [Morgan 2009]
Natural substrates and products in Sulfurimonas denitrificans: the enzyme does not produce any detectable N4-cytosine methylation [Morgan 2009]; S-adenosyl-L-methionine + DNA adenine -> S-adenosyl-L-homocysteine + DNA 6-methyladenine [Morgan 2009]
Cloning in Sulfurimonas denitrificans: expressed in Escherichia coli [Morgan 2009]
Names used in Sulfurimonas denitrificans: SdeAI (a type II restriction endonuclease that combines endonuclease and methyltransferase activities) [Morgan 2009]

Protein in Trueperella pyogenes: studied in [Morgan 2009]
Natural substrates and products in Trueperella pyogenes: the enzyme does not produce any detectable N4-cytosine methylation [Morgan 2009]; S-adenosyl-L-methionine + DNA adenine -> S-adenosyl-L-homocysteine + DNA 6-methyladenine [Morgan 2009]
Cloning in Trueperella pyogenes: expressed in Escherichia coli [Morgan 2009]
Names used in Trueperella pyogenes: ApyPI (a type II restriction endonuclease that combines endonuclease and methyltransferase activities) [Morgan 2009]

Protein in Aliivibrio fischeri / Deinococcus proteolyticus / Hapunavirus VP882 / Treponema succinifaciens / Vibrio anguillarum / Vibrio campbellii / Vibrio parahaemolyticus / Vibrio splendidus / Vibrio vulnificus: studied in [Bochow 2012]
Natural substrates and products in Aliivibrio fischeri / Deinococcus proteolyticus / Hapunavirus VP882 / Treponema succinifaciens / Vibrio anguillarum / Vibrio campbellii / Vibrio parahaemolyticus / Vibrio splendidus / Vibrio vulnificus: S-adenosyl-L-methionine + DNA adenine -> S-adenosyl-L-homocysteine + DNA 6-methylaminopurine (the enzyme methylates GATC sequences) [Bochow 2012]
Function in Aliivibrio fischeri / Deinococcus proteolyticus / Hapunavirus VP882 / Treponema succinifaciens / Vibrio anguillarum / Vibrio campbellii / Vibrio parahaemolyticus / Vibrio splendidus / Vibrio vulnificus: physiological function (the enzyme is involved in life cycle regulation and also plays a role in DNA mismatch repair) [Bochow 2012]
Names used in Aliivibrio fischeri / Deinococcus proteolyticus / Hapunavirus VP882 / Treponema succinifaciens / Vibrio anguillarum / Vibrio campbellii / Vibrio parahaemolyticus / Vibrio splendidus / Vibrio vulnificus: Dam [Bochow 2012]; DNA adenine methyltransferase [Bochow 2012]

Protein in Paludibacter propionicigenes: mutL (E4T573) [Bochow 2012]
Natural substrates and products in Paludibacter propionicigenes: S-adenosyl-L-methionine + DNA adenine -> S-adenosyl-L-homocysteine + DNA 6-methylaminopurine (the enzyme methylates GATC sequences) [Bochow 2012]
Function in Paludibacter propionicigenes: physiological function (the enzyme is involved in life cycle regulation and also plays a role in DNA mismatch repair) [Bochow 2012]
Names used in Paludibacter propionicigenes: Dam [Bochow 2012]; DNA adenine methyltransferase [Bochow 2012]

Protein in Vibrio cholerae: dam (A5F520) [Bochow 2012]
Natural substrates and products in Vibrio cholerae: S-adenosyl-L-methionine + DNA adenine -> S-adenosyl-L-homocysteine + DNA 6-methylaminopurine (the enzyme methylates GATC sequences) [Bochow 2012]
Function in Vibrio cholerae: physiological function (the enzyme is involved in life cycle regulation and also plays a role in DNA mismatch repair) [Bochow 2012]
Names used in Vibrio cholerae: Dam [Bochow 2012]; DNA adenine methyltransferase [Bochow 2012]

Protein in Vibrio phage VHML: studied in [Bochow 2012]
Natural substrates and products in Vibrio phage VHML: S-adenosyl-L-methionine + DNA adenine -> S-adenosyl-L-homocysteine + DNA 6-methylaminopurine (the enzyme methylates GATC sequences) [Bochow 2012]
Function in Vibrio phage VHML: physiological function (the enzyme methylates the rha antirepressor gene thereby activating it. The enzyme is involved in life cycle regulation and also plays a role in DNA mismatch repair) [Bochow 2012]
Names used in Vibrio phage VHML: Dam [Bochow 2012]; DNA adenine methyltransferase [Bochow 2012]

Protein in Anopheles gambiae: studied in [Hattman 2005]
Application in Anopheles gambiae: DNA-[adenine] MTase pseudogene, ORF encodes a protein exhibiting a high degree of homology to the putative Saccharomyces cerevisiae MTase [Hattman 2005]
Names used in Anopheles gambiae: DNA-[adenine] methyltransferase [Hattman 2005]; DNA-[adenine] MTase [Hattman 2005]

Protein in Arabidopsis thaliana / Drosophila melanogaster / Leishmania major / Plasmodium knowlesi / Plasmodium yoelii: studied in [Hattman 2005]
Application in Arabidopsis thaliana / Drosophila melanogaster / Leishmania major / Plasmodium knowlesi / Plasmodium yoelii: potential ORF that appears to code for DNA-[adenine] MTase, seems to be a pseudogene [Hattman 2005]
Names used in Arabidopsis thaliana / Drosophila melanogaster / Leishmania major / Plasmodium knowlesi / Plasmodium yoelii: DNA-[adenine] methyltransferase [Hattman 2005]; DNA-[adenine] MTase [Hattman 2005]

Protein in Chlamydomonas reinhardtii / Chlorella sp. / Oxytricha fallax / Paramecium aurelia / Peridinium triquetrum / Stylonychia mytilus: studied in [Hattman 2005]
Application in Chlamydomonas reinhardtii / Chlorella sp. / Oxytricha fallax / Paramecium aurelia / Peridinium triquetrum / Stylonychia mytilus: transcriptionally active macronuclear DNA contains N6-methyladenine [Hattman 2005]
Names used in Chlamydomonas reinhardtii / Chlorella sp. / Oxytricha fallax / Paramecium aurelia / Peridinium triquetrum / Stylonychia mytilus: DNA-[adenine] methyltransferase [Hattman 2005]; DNA-[adenine] MTase [Hattman 2005]

Protein in Schizosaccharomyces pombe: studied in [Hattman 2005]
Application in Schizosaccharomyces pombe: contains complete DNA-[adenine] MTase-like ORF but the DNA-[adenine] MTase like gene is a pseudogene, no evidence of DNA-[adenine] methylation [Hattman 2005]
Names used in Schizosaccharomyces pombe: DNA-[adenine] methyltransferase [Hattman 2005]; DNA-[adenine] MTase [Hattman 2005]

Protein in Aggregatibacter actinomycetemcomitans: studied in [Marinus 2009]
Natural substrates and products in Aggregatibacter actinomycetemcomitans: S-adenosyl-L-methionine + DNA adenine -> S-adenosyl-L-homocysteine + DNA 6-methyladenine (the DNA target sequence is GATC, the natural substrate for the enzyme is hemimethylated DNA, where one strand is methylated and the other is not) [Marinus 2009]
Names used in Aggregatibacter actinomycetemcomitans: Dam methylase [Marinus 2009]; DNA adenine methyltransferase [Marinus 2009]

Protein in Cellulosimicrobium cellulans B: studied in [Dedkov 2015]
Natural substrates and products in Cellulosimicrobium cellulans B: S-adenosyl-L-methionine + adenine in DNA -> S-adenosyl-L-homocysteine + N6-methyladenine in DNA [Dedkov 2015]
Substrates and products in Cellulosimicrobium cellulans B: S-adenosyl-L-methionine + lambda phage DNA -> ? (the enzyme modifies the adenine residue with formation of 5'-(m6A)GCT-3') [Dedkov 2015]; S-adenosyl-L-methionine + T7 phage DNA -> ? (the enzyme modifies the adenine residue with formation of 5'-(m6A)GCT-3') [Dedkov 2015]

Protein in Haemophilus influenzae RD / Lactococcus cremoris W15: studied in [Wons 2018]
Natural substrates and products in Haemophilus influenzae RD / Lactococcus cremoris W15: S-adenosyl-L-methionine + DNA adenine -> S-adenosyl-L-homocysteine + DNA 6-methyladenine (the enzyme recognizes the palindromic specific sequence 5'-AAGCTT-3' and catalyzes formation of N6-methyladenine at the first A-residue. The enzyme prefers DNA containing a hemimethylated target site) [Wons 2018]
Substrates and products in Haemophilus influenzae RD / Lactococcus cremoris W15: the enzyme is not able to methylate nucleotide sequence containing two mismatches (5'-CAGCTG-3') and single stranded DNA adenine [Wons 2018]; S-adenosyl-L-methionine + double stranded DNA adenine -> S-adenosyl-L-homocysteine + double stranded DNA 6-methyladenine [Wons 2018]

Protein in Bacteria: studied in [Roberts 2003]
Substrates and products in Bacteria: S-adenosyl-L-methionine + DNA adenine -> S-adenosyl-L-homocysteine + DNA 6-methylaminopurine [Roberts 2003]
Names used in Bacteria: this is a large group of enzymes most of which, with enzymes of similar site specificity listed as EC 3.1.21.3, 4 or 5, form so-called "restriction-modification systems". A complete listing of all these enzymes has been produced by R.J. Roberts, this list is updated annually [Roberts 2003]

Protein in Amoeba proteus: and strain xD [Jeon 2008]
Natural substrates and products in Amoeba proteus: S-adenosyl-L-methionine + DNA adenine -> S-adenosyl-L-homocysteine + DNA 6-methyladenine (the sams1 gene is methylated at an internal adenine residue of GATC site in symbiont-bearing amoebae but not in symbiont-free amoebae, suggesting that the modification may have caused the inactivation of sams1 at the transcriptional level) [Jeon 2008]
Names used in Amoeba proteus: DNA adenine methyltransferase [Jeon 2008]

Protein in Geobacillus stearothermophilus SE-589: studied in [Chernukhin 2009]
Natural substrates and products in Geobacillus stearothermophilus SE-589: S-adenosyl-L-methionine + DNA adenine -> S-adenosyl-L-homocysteine + DNA 6-methyladenine (the enzyme modifies adenine in the nickase recognition site 5'-GAGTC-3' and is specific for 5'-GASTC-3' substrates) [Chernukhin 2009]; S-adenosyl-L-methionine + T7 DNA adenine -> S-adenosyl-L-homocysteine + T7 DNA 6-methyladenine [Chernukhin 2009]

Protein in Bacillus sp. (in: Bacteria) NEB686 / Corynebacterium striatum M82B / Deinococcus radiodurans RI / Neisseria lactamica ST640 Sange / Neisseria meningitidis Z2491 / Synechococcus sp. PCC 7002 PR-6: studied in [Morgan 2009]
Natural substrates and products in Bacillus sp. (in: Bacteria) NEB686 / Corynebacterium striatum M82B / Deinococcus radiodurans RI / Neisseria lactamica ST640 Sange / Neisseria meningitidis Z2491 / Synechococcus sp. PCC 7002 PR-6: the enzyme does not produce any detectable N4-cytosine methylation [Morgan 2009]; S-adenosyl-L-methionine + DNA adenine -> S-adenosyl-L-homocysteine + DNA 6-methyladenine [Morgan 2009]

Protein in Deinococcus radiodurans NEB479: C0LTP9 [Morgan 2009]
Natural substrates and products in Deinococcus radiodurans NEB479: the enzyme does not produce any detectable N4-cytosine methylation [Morgan 2009]; S-adenosyl-L-methionine + DNA adenine -> S-adenosyl-L-homocysteine + DNA 6-methyladenine [Morgan 2009]

Protein in Nitrobacter hamburgensis X14: Nham_3845 (Q1QGU9) [Morgan 2009]
Natural substrates and products in Nitrobacter hamburgensis X14: the enzyme does not produce any detectable N4-cytosine methylation [Morgan 2009]; S-adenosyl-L-methionine + DNA adenine -> S-adenosyl-L-homocysteine + DNA 6-methyladenine [Morgan 2009]

Protein in Pseudomonas sp. OM2164: C0LTP8 [Morgan 2009]
Natural substrates and products in Pseudomonas sp. OM2164: the enzyme does not produce any detectable N4-cytosine methylation [Morgan 2009]; S-adenosyl-L-methionine + DNA adenine -> S-adenosyl-L-homocysteine + DNA 6-methyladenine [Morgan 2009]

References:
[Roberts 2003] Roberts, R.J.; Vincze, T.; Posfai, J.; Macelis, D. REBASE: restriction enzymes and methyltransferases (2003), Nucleic Acids Res., 31, 418-420.
[Degtyarev 1995] Degtyarev, S.K.; Prikhodko, E.A.; Rechkunova, N.I.; Prikhodko, G.G.; Krasnykh, V.N. Biochemical characterization of VspI methyltransferase (1995), Gene, 157, 65-66.
[Degtyarev 1993] Degtyarev, S.K.; Prikhodæko, E.A.; Prikhodæko, G.G.; Krasnykh, V.N. VspI methylase belongs to m6A-gamma class of adenine methylase (1993), Nucleic Acids Res., 21, 2015.
[Hattman 2005] Hattman, S. DNA-[adenine] methylation in lower eukaryotes (2005), Biochemistry (Moscow), 70, 550-558.
[Radlinska 2005] Radlinska, M.; Piekarowicz, A.; Galimand, M.; Bujnicki, J.M. Cloning and preliminary characterization of a GATC-specific beta2-class DNA:m6A methyltransferase encoded by transposon Tn1549 from Enterococcus spp (2005), Pol. J. Microbiol., 54, 249-252.
[Mruk 2007] Mruk, I.; Kaczorowski, T. A rapid and efficient method for cloning genes of type II restriction-modification systems by use of a killer plasmid (2007), Appl. Environ. Microbiol., 73, 4286-4293.
[Low 2008] Low, D.; Casadesus, J. Clocks and switches: bacterial gene regulation by DNA adenine methylation (2008), Curr. Opin. Microbiol., 11, 106-112.
[Marinus 2009] Marinus, M.G.; Casadesus, J. Roles of DNA adenine methylation in host-pathogen interactions: mismatch repair, transcriptional regulation, and more (2009), FEMS Microbiol. Rev., 33, 488-503.
[Jeon 2008] Jeon, T.J. DNA adenine methylation of sams1 gene in symbiont-bearing Amoeba proteus (2008), J. Microbiol., 46, 564-570.
[Chernukhin 2009] Chernukhin, V.; Seggewiss, J.; Kashirina, Y.; Gonchar, D.; Degtyarev, S. Purification and properties of recombinant DNA methyltransferase M2.BstSE of the BstSEI nickase-modification system (2009), Mol. Biol., 43, 8-15.
[Ahlert 2009] Ahlert, D.; Stegemann, S.; Kahlau, S.; Ruf, S.; Bock, R. Insensitivity of chloroplast gene expression to DNA methylation (2009), Mol. Gen. Genet., 282, 17-24.
[Morgan 2009] Morgan, R.D.; Dwinell, E.A.; Bhatia, T.K.; Lang, E.M.; Luyten, Y.A. The MmeI family: type II restriction-modification enzymes that employ single-strand modification for host protection (2009), Nucleic Acids Res., 37, 5208-5221.
[Sun 2010] Sun, K.; Jiao, X.D.; Zhang, M.; Sun, L. DNA adenine methylase is involved in the pathogenesis of Edwardsiella tarda (2010), Vet. Microbiol., 141, 149-154.
[Bochow 2012] Bochow, S.; Elliman, J.; Owens, L. Bacteriophage adenine methyltransferase: A life cycle regulator? Modelled using Vibrio harveyi myovirus like (2012), J. Appl. Microbiol., 113, 1001-1013.
[Kubicek-Sutherland 2014] Kubicek-Sutherland, J.; Heithoff, D.; Ersoy, S.; Shimp, W.; Mahan, M. Immunization with a DNA adenine methylase over-producing Yersinia pseudotuberculosis vaccine confers robust cross-protection against heterologous pathogenic serotypes (2014), Vaccine, 32, 1451-1459.
[Dedkov 2015] Dedkov, V.; Gonchar, D.; Abdurashitov, M.; Udalyeva, S.; Urumceva, L.; Chernukhin, V.; Shiryaeva, E.; Degtyarev, S. Cloning and study of new DNA methyltransferase M.AluBI modifying adenine in a recognition site AGCT (2015), Biotecnol. Apl., 32, 3211-3216 .
[Payelleville 2017] Payelleville, A.; Lanois, A.; Gislard, M.; Dubois, E.; Roche, D.; Cruveiller, S.; Givaudan, A.; Brillard, J. DNA adenine methyltransferase (Dam) overexpression impairs Photorhabdus luminescens motility and virulence (2017), Front. Microbiol., 8, 1671 .
[Wons 2018] Wons, E.; Mruk, I.; Kaczorowski, T. Isospecific adenine DNA methyltransferases show distinct preferences towards DNA substrates (2018), Sci. Rep., 8, 8243 .